MNXR204897: reaction in the MetaNetX namespace

Reaction: UDP-N-acetyl-alpha-D-galactosamine + beta-GalCer = UDP + Ganglioside GA2 (d18:1/12:0)
Not balanced or not checked.
Compounds:
- UDP-N-acetyl-alpha-D-galactosamine (MNXM1100890; chebi:67138), C17H25N3O17P2, charge -2, SMILES CC(=O)N[C@H]1[C@@H](OP(=O)([O-])OP(=O)([O-])OC[C@H]2O[C@@H](N3C=CC(=O)NC3=O)[C@H](O)[C@@H]2O)O[C@H](CO)[C@H](O)[C@@H]1O
- beta-GalCer (MNXM1508560; hmdb:HMDB0249129), C48H93NO8, charge 0, SMILES CCCCCCCCCCCCCC=CC(O)C(COC1OC(CO)C(O)C(O)C1O)NC(=O)CCCCCCCCCCCCCCCCCCCCCCC
- UDP (MNXM1102128; chebi:58223), C9H11N2O12P2, charge -3, SMILES O=C1C=CN([C@@H]2O[C@H](COP(=O)([O-])OP(=O)([O-])[O-])[C@@H](O)[C@H]2O)C(=O)N1
- Ganglioside GA2 (d18:1/12:0) (MNXM1371861; chebi:192101), C50H92N2O18, charge 0, SMILES CCCCCCCCCCCCC/C=C/[C@@H](O)[C@H](CO[C@@H]1O[C@H](CO)[C@@H](O[C@@H]2O[C@H](CO)[C@H](O[C@@H]3O[C@H](CO)[C@H](O)[C@H](O)[C@H]3NC(C)=O)[C@H](O)[C@H]2O)[C@H](O)C1O)NC(=O)CCCCCCCCCCC

The same reaction in each source database:
- VMH GALGT1: galactosyl glucosyl ceramide + UDP-N-acetyl-D-galactosamine(2-) => h + UDP + GA2
- VMH HMR_0815: galactosyl glucosyl ceramide + UDP-N-acetyl-D-galactosamine(2-) => h + UDP + GA2
